A lipid-related gene of Rattus norvegicus (LIPID MAPS Proteome Database).

Summary: acts as a regulatory subunit of type II cAMP-dependent protein kinase [RGD, Feb 2006]
Function: Regulatory subunit of the cAMP-dependent protein kinases involved in cAMP signaling in cells. Type II regulatory chains mediate membrane association by binding to anchoring proteins, including the MAP2 kinase.
Ptm: Phosphorylated by the activated catalytic chain
Similarity: Belongs to the cAMP-dependent kinase regulatory chain family
Similarity: Contains 2 cyclic nucleotide-binding domains
Subcellular Location: Cytoplasm . Cell membrane . Note=Colocalizes with PJA2 in the cytoplasm and at the cell membrane
Subunit: The inactive form of the enzyme is composed of two regulatory chains and two catalytic chains. Activation by cAMP produces two active catalytic monomers and a regulatory dimer that binds four cAMP molecules. Interacts with the phosphorylated form of PJA2 (By similarity)
Tissue Specificity: Four types of regulatory chains are found: I- alpha, I-beta, II-alpha, and II-beta. Their expression varies among tissues and is in some cases constitutive and in others inducible. Brain. Present in a few pyramidal neurons and mostly in mossy fibers. Colocalizes with PJA2 in dentate granule cells and at postsynaptic sites of primary hippocampal neurons
KEGG pathways: Apoptosis; Insulin signaling pathway
GO function: cAMP binding (IDA); cAMP-dependent protein kinase regulator activity (IDA); protein domain specific binding (IMP); protein kinase A catalytic subunit binding (IC)
GO process: regulation of protein kinase activity (IDA); response to antipsychotic drug (IEP); response to clozapine (IEP)
GO component: cAMP-dependent protein kinase complex (IDA); cytoplasm (IDA); dendritic shaft (ISS); dendritic spine (ISS); membrane raft (IDA); mitochondrial inner membrane (IDA); perinuclear region of cytoplasm (IDA); plasma membrane (IEA)
Domains: Cyclic nucleotide-binding domain; Cyclic nucleotide-binding, conserved site; Cyclic nucleotide-binding-like; Dimerization-anchoring domain of cAMP-dependent protein kinase, regulatory subunit; RmlC-like jelly roll fold; cAMP-dependent protein kinase regulatory subunit; cAMP/cGMP-dependent protein kinase

The entry described above is Prkar2b, protein kinase, cAMP dependent regulatory, type II beta (Rattus norvegicus).